Receptor: P2RY6
Organism: Homo sapiens
Protein name: P2Y purinoceptor 6

Ligands in cell-cell communication lists:
- COPA (Coatomer subunit alpha): listed by CellPhoneDB (via LIANA), LIANA consensus, NicheNet v2
- Adenosine triphosphate: listed by MEBOCOST, MetaLinksDB; metabolite receptor; metabolite activation; score 944; PMID 24335194
- Uridine 5'-diphosphate: listed by MEBOCOST, MetaLinksDB; metabolite receptor; metabolite activation; metabolite binding; score 985; PMID 24335194
- Uridine triphosphate: listed by MEBOCOST, MetaLinksDB; metabolite receptor; metabolite activation; metabolite binding; score 897; PMID 24335194
- ADP: listed by MetaLinksDB; metabolite activation; metabolite binding; score 916
- AGT (Angiotensinogen): listed by NicheNet v1; predicted
- AVP (Vasopressin-neurophysin 2-copeptin): listed by NicheNet v1; predicted
- CCK (Cholecystokinin): listed by NicheNet v1; predicted
- EDN1 (Endothelin-1): listed by NicheNet v1; predicted
- EDN2 (Endothelin-2): listed by NicheNet v1; predicted
- EDN3 (Endothelin-3): listed by NicheNet v1; predicted
- F2 (Prothrombin): listed by NicheNet v1; predicted
- GAST (Gastrin): listed by NicheNet v1; predicted
- GCG (Pro-glucagon): listed by NicheNet v1; predicted
- GHRL (Appetite-regulating hormone): listed by NicheNet v1; predicted
- GNRH1 (Progonadoliberin-1): listed by NicheNet v1; predicted
- GRP (Gastrin-releasing peptide): listed by NicheNet v1; predicted
- HCRT (Hypocretin neuropeptide precursor): listed by NicheNet v1; predicted
- NAMPT (Nicotinamide phosphoribosyltransferase): listed by CellPhoneDB (via LIANA)
- NMB (Neuromedin-B): listed by NicheNet v1; predicted
- NPFF (Pro-FMRFamide-related neuropeptide FF): listed by NicheNet v1; predicted
- NTS (Neurotensin/neuromedin N): listed by NicheNet v1; predicted
- OXT (Oxytocin-neurophysin 1 proprotein): listed by NicheNet v1; predicted
- PMCH (Pro-MCH): listed by NicheNet v1; predicted
- PROK1 (Prokineticin-1): listed by NicheNet v1; predicted
- QRFP (Orexigenic neuropeptide QRFP): listed by NicheNet v1; predicted
- SAA1 (Serum amyloid A-1 protein): listed by NicheNet v1; predicted
- TRH (Pro-thyrotropin-releasing hormone): listed by NicheNet v1; predicted
- UTS2 (Urotensin-2): listed by NicheNet v1; predicted
- UTS2B (Urotensin-2B): listed by NicheNet v1; predicted
- XCL1 (Lymphotactin): listed by NicheNet v1; predicted
- XCL2 (Cytokine SCM-1 beta): listed by NicheNet v1; predicted